MNXR204008: reaction in the MetaNetX namespace

Reaction: D-glucuronate (MNXM1105765) + 4-hydroxytriazolam (MNXM151205) = 4-Hydroxy Triazolam Glucuronide (MNXM1560287) + H2O (WATER)
Mass and charge balanced.
Compounds:
- D-glucuronate (MNXM1105765; chebi:58720), C6H9O7, charge -1, SMILES O=C([O-])[C@H]1OC(O)[C@H](O)[C@@H](O)[C@@H]1O
- 4-hydroxytriazolam (MNXM151205; chebi:169925), C17H12Cl2N4O, charge 0, SMILES CC1=NN=C2C(O)N=C(C3=C(Cl)C=CC=C3)C3=C(C=CC(Cl)=C3)N12
- 4-Hydroxy Triazolam Glucuronide (MNXM1560287; vmhM:4oh_trz_glc), C23H19Cl2N4O7, charge -1, SMILES CC1=NN=C2C(O[C@@H]3O[C@H](C(=O)[O-])[C@@H](O)[C@H](O)[C@H]3O)N=C(C3=CC=CC=C3Cl)C3=C(C=CC(Cl)=C3)N12
- H2O (WATER; mnx:WATER), H2O, charge 0, SMILES [H]O[H]

The same reaction in each source database:
- VMH 4OH_TRZ_GLC_GLCAASE: Water + 4-Hydroxy Triazolam Glucuronide => D-glucuronate + 4-Hydroxytriazolam
- VMH 4OH_TRZ_GLC_GLCAASEe: Water + 4-Hydroxy Triazolam Glucuronide => D-glucuronate + 4-Hydroxytriazolam
- VMH 4OH_TRZ_GLC_GLCAASEepp: Water + 4-Hydroxy Triazolam Glucuronide => D-glucuronate + 4-Hydroxytriazolam
